Transport systems of one family in the Transporter Classification Database (Porters (uniporters, symporters, antiporters)).

Tmemb_14 family protein of 4 TMSs. Show some sequence similarity with 2.A.7.26.3
  Example: Tmemb_14 protein of Prarchlamydia acanthamoebae [Chlamidiae]
  Protein: F8L081 - Uncharacterized protein - Parachlamydia acanthamoebae (strain UV7) - 4 TMS

Uncharacterized protein of 105 aas
  Example: UP of Acanthamoeba castellanii [Amoeba]
  Protein: ACA1_217310 (L8GR96) - Transmembrane proteins 14c protein - Acanthamoeba castellanii str. Neff - 4 TMS

Uncharacterized protein of 104 aas
  Example: UP of Anabaena cylindrica [Cyanobacteria]
  Protein: K9ZMM5 - Uncharacterized protein - Anabaena cylindrica (strain ATCC 27899 / PCC 7122) - 4 TMS

Uncharacterized protein of 102 aas
  Example: UP of Dictyostelium discoideum [Slime molds]
  Protein: tmem14A (C7G056) - Transmembrane protein 14 A - Dictyostelium discoideum (Slime mold) - 4 TMS

Uncharacterized protein of 111 aas
  Example: UP of Bombyx mori [Insects]
  Protein: LOC100101188 (Q1HPG8) - Transmembrane protein 14C - Bombyx mori (Silk moth) - 3 TMS

Uncharacterized protein of 114 aas and 4 TMSs, TMEM14DP or TMEM14D.
  Example: UP of Homo sapiens [Animals]
  Protein: A8K768 - cDNA FLJ76591, highly similar to Homo sapiens transmembrane protein 14B (TMEM14B), mRNA - Homo sapiens (Human) - 4 TMS

Uncharacterized protein of 166 aas with 4 TMSs and an N-terminal hydrophilic extension
  Example: UP of Galdieria sulfuraria [Algae]
  Protein: Gasu_17320 (M2XLC6) - Uncharacterized protein - Galdieria sulphuraria (Red alga) - 4 TMS

Tmem_14 protein of 110 aas
  Example: UP of Candida albicans [Fungi]
  Protein: C4YLT7 - Putative uncharacterized protein - Candida albicans (strain WO-1) (Yeast) - 4 TMS

Uncharacterized protein of 104 aas
  Example: UP of Chaetomium globosum [Fungi]
  Protein: Q2HE27 - Putative uncharacterized protein - Chaetomium globosum (strain ATCC 6205 / CBS 148.51 / DSM 1962 / NBRC 6347 / NRRL 1970) (Soil fungus) - 4 TMS

Uncharacterized protein of 116 aas
  Example: UP of Trypanosoma brucei [Euglenozoa]
  Protein: Q381S7 - Putative uncharacterized protein - Trypanosoma brucei brucei (strain 927/4 GUTat10.1) - 2 TMS

Uncharacterized protein of 105 aas and 4 TMSs
  Example: UP of Naumovozyma dairenensis (Saccharomyces dairenensis)
  Protein: G0WC16 - Uncharacterized protein - Naumovozyma dairenensis (strain ATCC 10597 / BCRC 20456 / CBS 421 / NBRC 0211 / NRRL Y-12639) - 3 TMS

Uncharacterized protein of 116 aas
  Example: UP of Isophaera pallida [Planctomycetes]
  Protein: E8QXF2 - Uncharacterized protein - Isosphaera pallida (strain ATCC 43644 / DSM 9630 / IS1B) - 4 TMS

Uncharacterized protein of 105 aas and 4 TMSs
  Example: UP of Trypanosoma vivax
  Protein: G0U922 - Putative transmembrane protein - Trypanosoma vivax (strain Y486) - 4 TMS

Putative MDR efflux pump of 153 aas and 4 TMSs
  Example: Putative porter of Zea mays (Maize)
  Substrates: drug
  Protein: LOC100283711 (B6TKU2) - Protein kinase - Zea mays (Maize) - 4 TMS

Uncharacterized protein of 125 aas and 4 TMSs
  Example: UP of Nostoc punctiforme
  Protein: B2J200 - Uncharacterized protein - Nostoc punctiforme (strain ATCC 29133 / PCC 73102) - 4 TMS

Chloroplast fatty acid export 2 protein FAX2 of 240 aas and 4 TMSs.
  Example: FAX2 of Arabidopsis thaliana
  Substrates: fatty acid
  Protein: FAX2 (Q94A32) - Protein FATTY ACID EXPORT 2, chloroplastic - Arabidopsis thaliana (Mouse-ear cress) - 3 TMS - Plastid / Multi-pass membrane protein

Uncharacterized protein of 129 aas
  Example: UP of Babesia equi [Alveolata]
  Protein: L0B1A4 - Membrane protein, putative - Babesia equi - 4 TMS

Transmembrane Protein 14C (TMEM14C) of 112 aas and 4 TMSs. It is a mitochondrial porphyrin (protoporphyrinogen) transporter, essential for haem biosynthesis. It is an SF3B1 splicing target (Steensma et al. 2021).
  Example: TMEM14C of Homo sapiens
  Substrates: porphyrin
  Protein: TMEM14C (Q9P0S9) - Transmembrane protein 14C - Homo sapiens (Human) - 4 TMS - Mitochondrion membrane / Multi-pass membrane protein

TMEM14A of 99 aas and 4 TMSs. It inhibits apoptosis via negative regulation of the mitochondrial outer membrane permeabilization involved in the apoptotic signaling pathway (). It inhibits N-(4-hydroxyphenyl)retinamide-induced apoptosis through the stabilization of the mitochondrial membrane potential (Woo et al. 2011).
  Example: TMEM14A of Homo sapiens
  Protein: TMEM14A (Q9Y6G1) - Transmembrane protein 14A - Homo sapiens (Human) - 2 TMS - Mitochondrion membrane / Multi-pass membrane protein

TMEM14B of 114 aas and 4 TMSs. It is a primate-specific protein involved in cortical expansion and folding in the developing neocortex. It may drive neural progenitor proliferation through nuclear translocation of IQGAP1, which in turn promotes G1/S cell cycle transitions (Liu et al. 2017).
  Example: TMEM14B of Homo sapiens
  Protein: TMEM14B (Q9NUH8) - Transmembrane protein 14B - Homo sapiens (Human) - 4 TMS - Membrane / Multi-pass membrane protein

Uncharacterized protein of 120 aas
  Example: UP of Micromonas pusilla [Green algae]
  Protein: MICPUCDRAFT_51633 (C1N2R8) - Predicted protein - Micromonas pusilla (strain CCMP1545) (Picoplanktonic green alga) - 4 TMS

Uncharacterized protein of 220 aas with 4 TMSs and an N-terminal hydrophilic extension
  Example: UP of Capsella rubella [Plants]
  Protein: R0I828 - Uncharacterized protein - Capsella rubella - 4 TMS

Uncharacterized protein of 120 aas and 4 TMSs
  Example: UP of Chlorella variabilis (Green alga)
  Protein: CHLNCDRAFT_141477 (E1ZSY3) - Putative uncharacterized protein - Chlorella variabilis (Green alga) - 4 TMS

Plastid fatty acid export protein 1, FAX1, of 226 aas and 4 TMSs with an N-terminal hydrophlic domain (Li et al. 2015).
  Example: FAX1 of Arabidopsis thaliana
  Substrates: fatty acid
  Protein: FAX1 (Q93V66) - Protein FATTY ACID EXPORT 1, chloroplastic - Arabidopsis thaliana (Mouse-ear cress) - 4 TMS - Plastid / Multi-pass membrane protein

Together, these records describe The Fatty Acid Exporter (FAX) Family (TC 2.A.126).